A biochemical reaction

Equation:
(-)-threo-Iso(homo)2-citrate + NAD+ <=> 2-Oxopimelate + CO2 + NADH + H+

Compounds:
  NAD+ (C00003, C21H28N7O14P2)
  NADH (C00004, C21H29N7O14P2)
  CO2 (C00011, CO2)
  H+ (C00080, H)
  2-Oxopimelate (C16588, C7H10O5)
  (-)-threo-Iso(homo)2-citrate (C16597, C8H12O7)

Substrate-product pairs:
  NAD+ / NADH (RC00001)
  2-Oxopimelate / (-)-threo-Iso(homo)2-citrate (RC00114)

Pathways:
  Methane metabolism (map00680)
  Metabolic pathways (map01100)
  Microbial metabolism in diverse environments (map01120)
  2-Oxocarboxylic acid metabolism (map01210)
  Biosynthesis of cofactors (map01240)

Modules:
  2-Oxocarboxylic acid chain extension, 2-oxoglutarate => 2-oxoadipate => 2-oxopimelate => 2-oxosuberate (M00608)

Name of this reaction: (-)-threo-iso(homo)2-citrate:NAD+ oxidoreductase (decarboxylating)
KEGG reaction R08214

Enzymes:
  (EC 1.1.1.-)

Orthologs:
  methanogen homoisocitrate dehydrogenase (aksF, K10978)

Cross-references:
  RHEA: 68407

References:
  Howell DM et al. Identification of enzymes homologous to isocitrate dehydrogenase that are involved in coenzyme B and leucine biosynthesis in methanoarchaea. J Bacteriol 182:5013-6 (2000) PMID:10940051
